Prednisone Metabolism Pathway
Source: PathBank, through Pathway Commons. Organism: Homo sapiens.
Genes (1): CYP3A4
Small molecules (2): prednisolone; prednisone
Pathway Commons derived these pairs by rule from the database's reactions. Any PMIDs belong to those reactions, and may not test the pair.

Relations between its molecules:
prednisone is consumed under control of CYP3A4.
prednisone is used to produce prednisolone.
CYP3A4 controls production of prednisolone.